Pathway figure: CNPY2 enhances hypoxia-induced glycolysis by the PI3K/Akt/mTOR pathway
Paper: Multifaceted role of CNPY2 beyond ER stress: Disease implications and therapeutic potential. Shima Ebadollahibaruq, et al. Cell Stress. 2026 Mar 06;10(NA). PMC13093825, F4
Text mining of the figure suggests these Homo sapiens genes: CNPY2, MTOR, HK2, LDHA

Caption: Under normoxia, HIF-1α is degraded via proline hydroxylases (PHDs) and von Hippel-Lindau protein (pVHL) activity, which facilitates its polyubiquitination and subsequent proteasomal degradation. CNPY2 overexpression activates the PI3K/Akt/mTOR pathway, stabilizing HIF-1α, which translocate to the nucleus, dimerizes with HIF-1β, binds to hypoxia-responsive elements (HREs), and upregulates genes involved in angiogenesis, metabolism and metastasis including glucose transporters (GLUTs), vascular endothelial growth factors (VEGFs), and matrix metalloproteinases (MMPs). AKT1, the serine-threonine protein kinase AKT1; GLUT-1, facultative glucose transporter 1; HIF, hypoxia-inducible factor; PI3K, phosphoinositide 3-kinase; Ub, ubiquitin; VEGF, vascular endothelial growth factor; VHL, von Hippel–Lindau protein. The figure was created with BioRender.com (https://www.biorender.com/)
